Ortholog: methanethiol S-methyltransferase
KEGG ortholog K21310
Symbol: mddA
EC: 2.1.1.334

[Reactions catalysed]
* S-Adenosyl-L-methionine + Methanethiol <=> S-Adenosyl-L-homocysteine + Dimethyl sulfide (R11546)

[Pathways]
* Sulfur metabolism (map00920)
* Metabolic pathways (map01100)
* Microbial metabolism in diverse environments (map01120)

[Functional classification]
* Enzymes > 2. Transferases > 2.1  Transferring one-carbon groups > 2.1.1  Methyltransferases > 2.1.1.334  methanethiol S-methyltransferase

[Genes in model organisms]
* Mycobacterium tuberculosis H37Rv: Rv3238c

[Cross-references]
* COG: COG2020

[References]
* Carrion O et al. A novel pathway producing dimethylsulphide in bacteria is widespread in soil environments. Nat Commun 6:6579 (2015) doi:10.1038/ncomms7579
